Pathway: Amino-acid degradation
Organism: Shigella flexneri

Class: Amino-acid degradation

Member: Glutarate 2-hydroxylase, gene glaH (SF2686), UniProt Q83K04, EC 1.14.11.64
  glutarate + 2-oxoglutarate + O2 => (S)-2-hydroxyglutarate + succinate + CO2 [RHEA:13821]
  Cofactors: Fe(2+)
  Evidence for the pathway: by sequence model
Member: Gamma-aminobutyraldehyde dehydrogenase, gene patD (SF1774), UniProt Q83R90, EC 1.2.1.19, 1.2.1.-
  4-aminobutanal + NAD(+) + H2O => 4-aminobutanoate + NADH + 2 H(+) [RHEA:19105]
  5-aminopentanal + NAD(+) + H2O => 5-aminopentanoate + NADH + 2 H(+) [RHEA:61632]
  Evidence for the pathway: by sequence model
